Carf (MGI:MGI:2182269)
Organism: Mus musculus
Type: Gene Ontology causal activity model

Annotated activities:
- Carf acts causally upstream of or within obsolete regulation of DNA-binding transcription factor activity (input Trp53) [genetic interaction: PMID 12154087]
- Carf has protein binding; input Cdkn2a [physical interaction: PMID 12154087]
Other statements:
- Carf (located in granular component) [direct assay: PMID 12154087]